Target: MRPL19
Organism: Homo sapiens
Identifier: P49406
Protein name: Large ribosomal subunit protein bL19m

Regulation collected from pathway and interaction resources:
1. Binding partners, no direction known: MAGEC1 [HPRD, SPIKE; PMID 17137291, 17145710]

Intercellular roles and location: intracellular